2-hydroxy-3-methylhexadecanoyl-CoA (cpd33197) in ModelSEED biochemistry

formula C38H64N7O18P3S, charge -4, mass 1031.941; SMILES CCCCCCCCCCCCCC(C)C(O)C(=O)SCCNC(=O)CCNC(=O)[C@H](O)C(C)(C)COP(=O)([O-])OP(=O)([O-])OC[C@H]1O[C@@H](n2cnc3c(N)ncnc32)[C@H](O)[C@@H]1OP(=O)([O-])[O-]; InChIKey NOYKDOHWNYIPQD-MYAUCQMWSA-J

Synonyms: 3'-phosphonatoadenosine 5'-(3-{(3R)-3-hydroxy-4-[(3-{[2-(2-hydroxy-3-methylhexadecanoylsulfanyl)ethyl]amino}-3-oxopropyl)amino]-2,2-dimethyl-4-oxobutyl} diphosphate)

MetaCyc CPD-15101; ChEBI 58784

Formed in:
- O2 + 2-Oxoglutarate + 3-methylhexadecanoyl-CoA => CO2 + Succinate + 2-hydroxy-3-methylhexadecanoyl-CoA (rxn51839)
Consumed in:
- 2-hydroxy-3-methylhexadecanoyl-CoA <=> Formyl-CoA + 2-methylpentadecanal (rxn48171)